Vsig2 (MGI:MGI:1928009)
Organism: Mus musculus
Type: Gene Ontology causal activity model

Annotated activities:
- Vsig2 has no recorded molecular function [no data found: GO_REF:0000015]
- Vsig2 has no recorded biological process [no data found: GO_REF:0000015]
Other statements:
- Vsig2 (located in plasma membrane) [sequence alignment: PMID 9862345]